EC 1.1.1.141: 15-hydroxyprostaglandin dehydrogenase (NAD+) (BRENDA) (part 4 of 5)

Thill, M.; Fischer, D.; Kelling, K.; Hoellen, F.; Dittmer, C.; Hornemann, A.; Salehin, D.; Diedrich, K.; Friedrich, M.; Becker, S. Expression of vitamin D receptor (VDR), cyclooxygenase-2 (COX-2) and 15-hydroxyprostaglandin dehydrogenase (15-PGDH) in benign and malignant ovarian tissue and 25-hydroxycholecalciferol (25(OH2)D3) and prostaglandin E2 (PGE2) serum level in ovarian cancer (2010), J. Steroid Biochem. Mol. Biol., 121, 387-390.
Organisms: Homo sapiens
Expression: up-regulated (15-PGDH is overexpressed in malignant ovarian tissue)
Source tissue: ovary; ovary cancer cell
Names used: 15-hydroxyprostaglandin dehydrogenase; 15-PGDH

Lu, D.; Han, C.; Wu, T. 15-PGDH inhibits hepatocellular carcinoma growth through 15-keto-PGE2/PPARgamma-mediated activation of p21(WAF1/Cip1.) (2013), Oncogene, 33, 1101-1112.
Organisms: Homo sapiens
Function: malfunction (overexpression of 15-PGDH inhibits HCC cell growth in vitro, whereas knockdown of 15-PGDH enhances tumor growth parameters); physiological function (15-PGDH inhibits hepatocellular carcinoma growth through 15-keto-PGE2/PPARgamma-mediated activation of p21WAF1/Cip1); physiological function (in a tumor xenograft model in severe combined immunodeficiency mice, inoculation of human HCC cells (Huh7) with overexpression of 15-PGDH leads to significant inhibition of tumor growth, whereas knockdown of 15-PGDH enhances tumor growth)
Source tissue: Huh-7 cell
Names used: 15-hydroxyprostaglandin dehydrogenase; 15-PGDH

Niesen, F.; Schultz, L.; Jadhav, A.; Bhatia, C.; Guo, K.; Maloney, D.; Pilka, E.; Wang, M.; Oppermann, U.; Heightman, T.; Simeonov, A. High-affinity inhibitors of human NAD+-dependent 15-hydroxyprostaglandin dehydrogenase: mechanisms of inhibition and structure-activity relationships (2010), PLoS ONE, 5, e13719.
Organisms: Homo sapiens
Substrates and products: prostaglandin E2 + NAD+ -> 15-oxoprostaglandin E2 + NADH + H+
Inhibitors (-): (4-([(4-chlorophenyl)sulfanyl]methyl)phenyl)(4-methylpiperidin-1-yl)methanone; (4-[(2-bromophenoxy)methyl]phenyl)(piperidin-1-yl)methanone; 2-([(6-bromo-4H-imidazo[4,5-b]pyridin-2-yl)sulfanyl]methyl)benzonitrile; 3-(2,5-dimethyl-1-phenyl-1H-pyrrol-3-yl)-6,7,8,9-tetrahydro-5H-[1,2,4]triazolo[4,3-a]azepine; [1-(3-methylphenyl)-1H-benzimidazol-5-yl](piperidin-1-yl)methanone; [4-(4-methoxyphenyl)piperazin-1-yl](4-[(phenylsulfanyl)methyl]phenyl)methanone
IC50: 0.000056 mM for [1-(3-methylphenyl)-1H-benzimidazol-5-yl](piperidin-1-yl)methanone (pH 8, 25°C); 0.000089 mM for (4-[(2-bromophenoxy)methyl]phenyl)(piperidin-1-yl)methanone (pH 8, 25°C); 0.000141 mM for 2-([(6-bromo-4H-imidazo[4,5-b]pyridin-2-yl)sulfanyl]methyl)benzonitrile (pH 8, 25°C); 0.000631 mM for (4-([(4-chlorophenyl)sulfanyl]methyl)phenyl)(4-methylpiperidin-1-yl)methanone (pH 8, 25°C); 0.00089 mM for 3-(2,5-dimethyl-1-phenyl-1H-pyrrol-3-yl)-6,7,8,9-tetrahydro-5H-[1,2,4]triazolo[4,3-a]azepine (pH 8, 25°C); 0.01 mM for [4-(4-methoxyphenyl)piperazin-1-yl](4-[(phenylsulfanyl)methyl]phenyl)methanone (value above, pH 8, 25°C)
KM: 0.0028 mM for prostaglandin E2 (pH 8.0, 25°C, 20 nM [1-(3-methylphenyl)-1H-benzimidazol-5-yl](piperidin-1-yl)methanone); 0.0037 mM for prostaglandin E2 (pH 8.0, 25°C, 10 nM [1-(3-methylphenyl)-1H-benzimidazol-5-yl](piperidin-1-yl)methanone); 0.0055 mM for prostaglandin E2 (pH 8.0, 25°C); 0.0056 mM for prostaglandin E2 (pH 8.0, 25°C, 4 nM 3-(2,5-dimethyl-1-phenyl-1H-pyrrol-3-yl)-6,7,8,9-tetrahydro-5H-[1,2,4]triazolo[4,3-a]azepine); 0.0064 mM for prostaglandin E2 (pH 8.0, 25°C, 10 nM 3-(2,5-dimethyl-1-phenyl-1H-pyrrol-3-yl)-6,7,8,9-tetrahydro-5H-[1,2,4]triazolo[4,3-a]azepine); 0.0075 mM for prostaglandin E2 (pH 8.0, 25°C, 10 nM 2-([(6-bromo-4H-imidazo[4,5-b]pyridin-2-yl)sulfanyl]methyl)benzonitrile); 0.0135 mM for prostaglandin E2 (pH 8.0, 25°C, 10 nM 2-([(6-bromo-4H-imidazo[4,5-b]pyridin-2-yl)sulfanyl]methyl)benzonitrile)
kcat: 6.1 s-1 for prostaglandin E2 (pH 8.0, 25°C, 20 nM [1-(3-methylphenyl)-1H-benzimidazol-5-yl](piperidin-1-yl)methanone); 7.5 s-1 for prostaglandin E2 (pH 8.0, 25°C, 10 nM 3-(2,5-dimethyl-1-phenyl-1H-pyrrol-3-yl)-6,7,8,9-tetrahydro-5H-[1,2,4]triazolo[4,3-a]azepine); 10.3 s-1 for prostaglandin E2 (pH 8.0, 25°C, 10 nM [1-(3-methylphenyl)-1H-benzimidazol-5-yl](piperidin-1-yl)methanone); 11.1 s-1 for prostaglandin E2 (pH 8.0, 25°C, 4 nM 3-(2,5-dimethyl-1-phenyl-1H-pyrrol-3-yl)-6,7,8,9-tetrahydro-5H-[1,2,4]triazolo[4,3-a]azepine); 12.4 s-1 for prostaglandin E2 (pH 8.0, 25°C, 10 nM 2-([(6-bromo-4H-imidazo[4,5-b]pyridin-2-yl)sulfanyl]methyl)benzonitrile); 13.6 s-1 for prostaglandin E2 (pH 8.0, 25°C); 14.1 s-1 for prostaglandin E2 (pH 8.0, 25°C, 10 nM 2-([(6-bromo-4H-imidazo[4,5-b]pyridin-2-yl)sulfanyl]methyl)benzonitrile)
kcat/KM: 900 mM-1 s-1 for prostaglandin E2 (pH 8.0, 25°C, 10 nM 2-([(6-bromo-4H-imidazo[4,5-b]pyridin-2-yl)sulfanyl]methyl)benzonitrile); 1200 mM-1 s-1 for prostaglandin E2 (pH 8.0, 25°C, 10 nM 3-(2,5-dimethyl-1-phenyl-1H-pyrrol-3-yl)-6,7,8,9-tetrahydro-5H-[1,2,4]triazolo[4,3-a]azepine); 1800 mM-1 s-1 for prostaglandin E2 (pH 8.0, 25°C, 10 nM 2-([(6-bromo-4H-imidazo[4,5-b]pyridin-2-yl)sulfanyl]methyl)benzonitrile); 2000 mM-1 s-1 for prostaglandin E2 (pH 8.0, 25°C, 4 nM 3-(2,5-dimethyl-1-phenyl-1H-pyrrol-3-yl)-6,7,8,9-tetrahydro-5H-[1,2,4]triazolo[4,3-a]azepine); 2100 mM-1 s-1 for prostaglandin E2 (pH 8.0, 25°C, 20 nM [1-(3-methylphenyl)-1H-benzimidazol-5-yl](piperidin-1-yl)methanone); 2500 mM-1 s-1 for prostaglandin E2 (pH 8.0, 25°C); 2800 mM-1 s-1 for prostaglandin E2 (pH 8.0, 25°C, 10 nM [1-(3-methylphenyl)-1H-benzimidazol-5-yl](piperidin-1-yl)methanone)
pH optimum: 8 (assay at)
Temperature optimum: 25 °C (assay at)
Thermal stability: 41.2 °C (melting point at pH 8.0, ligand free); 45.9 °C (melting point at pH 8.0, in the presence of NAD+); 52.5 °C (melting point at pH 8.0, in the presence of NADH)
Cloning: expressed in Escherichia coli as a His-tagged fusion protein
Names used: 15-hydroxyprostaglandin dehydrogenase; 15-PGDH

Welsh, T.; Paul, J.; Palliser, H.K.; Tabatabaee, H.; Hirst, J.; Mesiano, S.; Zakar, T. 15-Hydroxyprostaglandin dehydrogenase expression and localization in guinea pig gestational tissues during late pregnancy and parturition (2012), Reprod. Sci., 19, 1099-1109.
Organisms: Sus scrofa
Expression: down-regulated (PDGH shows little expression in the myometrium); down-regulated (PGDH messenger RNA (mRNA) abundance decreases significantly in the visceral yolk sac membrane and the amnion throughout the last third of pregnancy); PGDH protein is robustly expressed in the visceral yolk sac epithelium and mesoderm, correlating strongly with PGDH mRNA levels; up-regulated (PGDH protein is highly expressed in the endometrial epithelium)
Source tissue: myometrium; placenta (PGDH protein is concentrated in the parietal yolk sac membrane (PYS) lining the placental surface and in placental blood vessels); yolk sac (PGDH messenger RNA (mRNA) abundance decreases significantly in the visceral yolk sac membrane and the amnion throughout the last third of pregnancy)
Names used: 15-hydroxyprostaglandin dehydrogenase; PGDH

Liu, Y.; Jia, Z.; Sun, Y.; Zhou, L.; Downton, M.; Chen, R.; Zhang, A.; Yang, T. Postnatal regulation of 15-hydroxyprostaglandin dehydrogenase in the rat kidney (2014), Am. J. Physiol. Renal Physiol., 307, F388-F395.
Organisms: Rattus norvegicus
Natural substrates and products: (5Z,13E,15S)-11alpha,15-dihydroxy-9-oxoprost-5,13-dienoate + NAD+ -> (5Z,13E)-11alpha-hydroxy-9,15-dioxoprost-5,13-dienoate + NADH + H+
Cofactors: NAD+
Function: physiological function (the enzyme regulates postnatal kidney development through interaction with cyclooxygenase 2)
Source tissue: kidney
Names used: 15-PGDH; NAD+-dependent 15-hydroxyprostaglandin dehydrogenase

Gram, A.; Buechler, U.; Boos, A.; Hoffmann, B.; Kowalewski, M.P. Biosynthesis and degradation of canine placental prostaglandins: prepartum changes in expression and function of prostaglandin F2?-synthase (PGFS, AKR1C3) and 15-hydroxyprostaglandin dehydrogenase (HPGD) (2013), Biol. Reprod., 89, 2-2.
Organisms: Canis lupus familiaris
Protein: HPGD (E2QX67)
Substrates and products: prostaglandin E2 + NAD+ -> 15-oxoprostaglandin E2 + NADH + H+; prostaglandin F2alpha + NAD+ -> 15-oxoprostaglandin F2alpha + NADH + H+
Cofactors: NAD+
Expression: up-regulated (levels enzyme mRNA increase significantly reaching the highest mRNA levels during the postimplantation period of pregnancy)
Source tissue: corpus luteum; placenta; uterus
Names used: HPGD

Duveau, D.Y.; Yasgar, A.; Wang, Y.; Hu, X.; Kouznetsova, J.; Brimacombe, K.R.; Jadhav, A.; Simeonov, A.; Thomas, C.J.; Maloney, D.J. Structure-activity relationship studies and biological characterization of human NAD(+)-dependent 15-hydroxyprostaglandin dehydrogenase inhibitors (2014), Bioorg. Med. Chem. Lett., 24, 630-635.
Organisms: Homo sapiens
Protein: HPGD (P15428)
Substrates and products: prostaglandin E2 + NAD+ -> 15-oxoprostaglandin E2 + NADH + H+
Cofactors: NAD+
Inhibitors (-): (1-butyl-1H-benzimidazol-5-yl)(piperidin-1-yl)methanone; (1-phenyl-1H-benzimidazol-5-yl)(piperidin-1-yl)methanone; (1-tert-butyl-1H-benzimidazol-5-yl)(piperidin-1-yl)methanone; (3,3-dimethylpiperidin-1-yl)[1-(3-methylphenyl)-1H-benzimidazol-5-yl]methanone; (3,5-dimethylpiperidin-1-yl)[1-(3-methylphenyl)-1H-benzimidazol-5-yl]methanone; (4-bromopiperidin-1-yl)[1-(3-methylphenyl)-1H-benzimidazol-5-yl]methanone; (piperidin-1-yl)[1-[3-(propan-2-yl)phenyl]-1H-benzimidazol-5-yl]methanone; (piperidin-1-yl)[1-[3-(trifluoromethyl)phenyl]-1H-benzimidazol-5-yl]methanone; (piperidin-1-yl)[1-[4-(trifluoromethyl)phenyl]-1H-benzimidazol-5-yl]methanone; 2-[[(6-bromo-3H-imidazo[4,5-b]pyridin-2-yl)sulfanyl]methyl]benzonitrile; 3-(2,5-dimethyl-1-phenyl-1H-pyrrol-3-yl)-5,6,7,8,9,10-hexahydro[1,2,4]triazolo[4,3-a]azocine; 3-(2,5-dimethyl-1-phenyl-1H-pyrrol-3-yl)-5,6,7,8-tetrahydro[1,2,4]triazolo[4,3-a]pyridine; 3-(2,5-dimethyl-1-phenyl-1H-pyrrol-3-yl)-6,7,8,9,10,11-hexahydro-5H-[1,2,4]triazolo[4,3-a]azonine; 3-(2,5-dimethyl-1-phenyl-1H-pyrrol-3-yl)-6,7,8,9-tetrahydro-5H-pyrrolo[1,2-a]azepine; 3-(2,5-dimethyl-1-phenyl-1H-pyrrol-3-yl)-6,7-dihydro-5H-pyrrolo[2,1-c][1,2,4]triazole; 3-[1-(3,4-dichlorophenyl)-2,5-dimethyl-1H-pyrrol-3-yl]-6,7,8,9-tetrahydro-5H-[1,2,4]triazolo[4,3-a]azepine; 3-[1-(3-chlorophenyl)-2,5-dimethyl-1H-pyrrol-3-yl]-6,7,8,9-tetrahydro-5H-[1,2,4]triazolo[4,3-a]azepine; 3-[1-(4-bromophenyl)-2,5-dimethyl-1H-pyrrol-3-yl]-6,7,8,9-tetrahydro-5H-[1,2,4]triazolo[4,3-a]azepine; 3-[1-(4-chlorophenyl)-2,5-dimethyl-1H-pyrrol-3-yl]-6,7,8,9-tetrahydro-5H-[1,2,4]triazolo[4,3-a]azepine; 3-[1-(4-fluorophenyl)-2,5-dimethyl-1H-pyrrol-3-yl]-6,7,8,9-tetrahydro-5H-[1,2,4]triazolo[4,3-a]azepine; 3-[1-(4-methoxyphenyl)-2,5-dimethyl-1H-pyrrol-3-yl]-6,7,8,9-tetrahydro-5H-[1,2,4]triazolo[4,3-a]azepine; 3-[1-(4-tert-butylphenyl)-2,5-dimethyl-1H-pyrrol-3-yl]-6,7,8,9-tetrahydro-5H-[1,2,4]triazolo[4,3-a]azepine; 3-[2,5-dimethyl-1-(4-methylphenyl)-1H-pyrrol-3-yl]-6,7,8,9-tetrahydro-5H-[1,2,4]triazolo[4,3-a]azepine; 3-[2,5-dimethyl-1-(4-nitrophenyl)-1H-pyrrol-3-yl]-6,7,8,9-tetrahydro-5H-[1,2,4]triazolo[4,3-a]azepine; 3-[2,5-dimethyl-1-[3-(trifluoromethyl)phenyl]-1H-pyrrol-3-yl]-6,7,8,9-tetrahydro-5H-[1,2,4]triazolo[4,3-a]azepine; 3-[2,5-dimethyl-1-[4-(naphthalen-2-yl)phenyl]-1H-pyrrol-3-yl]-6,7,8,9-tetrahydro-5H-[1,2,4]triazolo[4,3-a]azepine; 3-[2,5-dimethyl-1-[4-(pyridin-2-yl)phenyl]-1H-pyrrol-3-yl]-6,7,8,9-tetrahydro-5H-[1,2,4]triazolo[4,3-a]azepine; 3-[2,5-dimethyl-1-[4-(pyridin-3-yl)phenyl]-1H-pyrrol-3-yl]-6,7,8,9-tetrahydro-5H-[1,2,4]triazolo[4,3-a]azepine; 3-[2,5-dimethyl-1-[4-(pyridin-4-yl)phenyl]-1H-pyrrol-3-yl]-6,7,8,9-tetrahydro-5H-[1,2,4]triazolo[4,3-a]azepine; 3-[2,5-dimethyl-1-[4-(trifluoromethyl)phenyl]-1H-pyrrol-3-yl]-6,7,8,9-tetrahydro-5H-[1,2,4]triazolo[4,3-a]azepine; 3-[2,5-dimethyl-3-(6,7,8,9-tetrahydro-5H-[1,2,4]triazolo[4,3-a]azepin-3-yl)-1H-pyrrol-1-yl]benzonitrile; 4-[2,5-dimethyl-3-(6,7,8,9-tetrahydro-5H-[1,2,4]triazolo[4,3-a]azepin-3-yl)-1H-pyrrol-1-yl]benzonitrile; ethyl 4-[2,5-dimethyl-3-(6,7,8,9-tetrahydro-5H-[1,2,4]triazolo[4,3-a]azepin-3-yl)-1H-pyrrol-1-yl]benzoate; N,N-diethyl-1-(3-methylphenyl)-1H-benzimidazole-5-carboxamide; N-butyl-1-(3-methylphenyl)-1H-benzimidazole-5-carboxamide; N-cyclopentyl-1-(3-methylphenyl)-1H-benzimidazole-5-carboxamide; [1-(2-methoxyphenyl)-1H-benzimidazol-5-yl](piperidin-1-yl)methanone; [1-(3-chlorophenyl)-1H-benzimidazol-5-yl](piperidin-1-yl)methanone; [1-(3-methoxyphenyl)-1H-benzimidazol-5-yl](piperidin-1-yl)methanone; [1-(3-methylphenyl)-1H-benzimidazol-5-yl](3-methylpiperidin-1-yl)methanone; [1-(3-methylphenyl)-1H-benzimidazol-5-yl](3-phenylpiperidin-1-yl)methanone; [1-(3-methylphenyl)-1H-benzimidazol-5-yl](4-methylpiperazin-1-yl)methanone; [1-(3-methylphenyl)-1H-benzimidazol-5-yl](morpholin-4-yl)methanone; [1-(3-methylphenyl)-1H-benzimidazol-5-yl](piperidin-1-yl)methanone; [1-(3-methylphenyl)-1H-benzimidazol-5-yl](pyrrolidin-1-yl)methanone; [1-(3-methylphenyl)-1H-benzimidazol-5-yl][3-(propan-2-yl)piperidin-1-yl]methanone
Inhibitors (-): [1-(3-methylphenyl)-1H-benzimidazol-5-yl][3-(trifluoromethyl)piperidin-1-yl]methanone; [1-(3-methylphenyl)-1H-benzimidazol-5-yl][4-(trifluoromethyl)piperidin-1-yl]methanone; [1-(3-tert-butylphenyl)-1H-benzimidazol-5-yl](piperidin-1-yl)methanone; [1-(4-chlorophenyl)-1H-benzimidazol-5-yl](piperidin-1-yl)methanone; [1-(4-methoxyphenyl)-1H-benzimidazol-5-yl](piperidin-1-yl)methanone; [1-(4-methylphenyl)-1H-benzimidazol-5-yl](piperidin-1-yl)methanone; [1-(4-tert-butylphenyl)-1H-benzimidazol-5-yl](piperidin-1-yl)methanone
IC50: 0.000012 mM for [1-(3-chlorophenyl)-1H-benzimidazol-5-yl](piperidin-1-yl)methanone (pH and temperature not specified in the publication); 0.000019 mM for [1-(3-methylphenyl)-1H-benzimidazol-5-yl](piperidin-1-yl)methanone (pH and temperature not specified in the publication); 0.000019 mM for [1-(3-methoxyphenyl)-1H-benzimidazol-5-yl](piperidin-1-yl)methanone (pH and temperature not specified in the publication); 0.000022 mM for (1-phenyl-1H-benzimidazol-5-yl)(piperidin-1-yl)methanone (pH and temperature not specified in the publication); 0.000022 mM for [1-(3-methylphenyl)-1H-benzimidazol-5-yl](3-methylpiperidin-1-yl)methanone (pH and temperature not specified in the publication); 0.000022 mM for 3-[1-(3,4-dichlorophenyl)-2,5-dimethyl-1H-pyrrol-3-yl]-6,7,8,9-tetrahydro-5H-[1,2,4]triazolo[4,3-a]azepine (pH and temperature not specified in the publication); 0.000027 mM for [1-(2-methoxyphenyl)-1H-benzimidazol-5-yl](piperidin-1-yl)methanone (pH and temperature not specified in the publication); 0.000034 mM for (1-tert-butyl-1H-benzimidazol-5-yl)(piperidin-1-yl)methanone (pH and temperature not specified in the publication); 0.000034 mM for 3-[1-(3-chlorophenyl)-2,5-dimethyl-1H-pyrrol-3-yl]-6,7,8,9-tetrahydro-5H-[1,2,4]triazolo[4,3-a]azepine (pH and temperature not specified in the publication); 0.000034 mM for 3-[2,5-dimethyl-1-(4-methylphenyl)-1H-pyrrol-3-yl]-6,7,8,9-tetrahydro-5H-[1,2,4]triazolo[4,3-a]azepine (pH and temperature not specified in the publication); 0.000038 mM for 3-[1-(4-chlorophenyl)-2,5-dimethyl-1H-pyrrol-3-yl]-6,7,8,9-tetrahydro-5H-[1,2,4]triazolo[4,3-a]azepine (pH and temperature not specified in the publication); 0.000038 mM for ethyl 4-[2,5-dimethyl-3-(6,7,8,9-tetrahydro-5H-[1,2,4]triazolo[4,3-a]azepin-3-yl)-1H-pyrrol-1-yl]benzoate (pH and temperature not specified in the publication); 0.000048 mM for (piperidin-1-yl)[1-[3-(trifluoromethyl)phenyl]-1H-benzimidazol-5-yl]methanone (pH and temperature not specified in the publication); 0.000048 mM for [1-(3-methylphenyl)-1H-benzimidazol-5-yl][3-(propan-2-yl)piperidin-1-yl]methanone (pH and temperature not specified in the publication); 0.000048 mM for 3-[1-(4-bromophenyl)-2,5-dimethyl-1H-pyrrol-3-yl]-6,7,8,9-tetrahydro-5H-[1,2,4]triazolo[4,3-a]azepine (pH and temperature not specified in the publication); 0.000048 mM for 3-[2,5-dimethyl-1-[3-(trifluoromethyl)phenyl]-1H-pyrrol-3-yl]-6,7,8,9-tetrahydro-5H-[1,2,4]triazolo[4,3-a]azepine (pH and temperature not specified in the publication); 0.000054 mM for [1-(4-tert-butylphenyl)-1H-benzimidazol-5-yl](piperidin-1-yl)methanone (pH and temperature not specified in the publication); 0.000054 mM for 3-(2,5-dimethyl-1-phenyl-1H-pyrrol-3-yl)-6,7,8,9-tetrahydro-5H-pyrrolo[1,2-a]azepine (pH and temperature not specified in the publication); 0.000068 mM for (1-butyl-1H-benzimidazol-5-yl)(piperidin-1-yl)methanone (pH and temperature not specified in the publication); 0.000068 mM for (3,3-dimethylpiperidin-1-yl)[1-(3-methylphenyl)-1H-benzimidazol-5-yl]methanone (pH and temperature not specified in the publication); 0.000068 mM for (piperidin-1-yl)[1-[3-(propan-2-yl)phenyl]-1H-benzimidazol-5-yl]methanone (pH and temperature not specified in the publication); 0.000068 mM for [1-(3-methylphenyl)-1H-benzimidazol-5-yl][3-(trifluoromethyl)piperidin-1-yl]methanone (pH and temperature not specified in the publication); 0.000068 mM for 3-[2,5-dimethyl-1-[4-(trifluoromethyl)phenyl]-1H-pyrrol-3-yl]-6,7,8,9-tetrahydro-5H-[1,2,4]triazolo[4,3-a]azepine (pH and temperature not specified in the publication); 0.000076 mM for (4-bromopiperidin-1-yl)[1-(3-methylphenyl)-1H-benzimidazol-5-yl]methanone (pH and temperature not specified in the publication); 0.000076 mM for 3-[2,5-dimethyl-3-(6,7,8,9-tetrahydro-5H-[1,2,4]triazolo[4,3-a]azepin-3-yl)-1H-pyrrol-1-yl]benzonitrile (pH and temperature not specified in the publication); 0.000086 mM for 3-[1-(4-methoxyphenyl)-2,5-dimethyl-1H-pyrrol-3-yl]-6,7,8,9-tetrahydro-5H-[1,2,4]triazolo[4,3-a]azepine (pH and temperature not specified in the publication)
IC50: 0.000096 mM for 4-[2,5-dimethyl-3-(6,7,8,9-tetrahydro-5H-[1,2,4]triazolo[4,3-a]azepin-3-yl)-1H-pyrrol-1-yl]benzonitrile (pH and temperature not specified in the publication); 0.000108 mM for 3-[2,5-dimethyl-1-(4-nitrophenyl)-1H-pyrrol-3-yl]-6,7,8,9-tetrahydro-5H-[1,2,4]triazolo[4,3-a]azepine (pH and temperature not specified in the publication); 0.000108 mM for 3-[2,5-dimethyl-1-[4-(naphthalen-2-yl)phenyl]-1H-pyrrol-3-yl]-6,7,8,9-tetrahydro-5H-[1,2,4]triazolo[4,3-a]azepine (pH and temperature not specified in the publication); 0.000121 mM for 3-[1-(4-fluorophenyl)-2,5-dimethyl-1H-pyrrol-3-yl]-6,7,8,9-tetrahydro-5H-[1,2,4]triazolo[4,3-a]azepine (pH and temperature not specified in the publication); 0.000136 mM for 3-[1-(4-tert-butylphenyl)-2,5-dimethyl-1H-pyrrol-3-yl]-6,7,8,9-tetrahydro-5H-[1,2,4]triazolo[4,3-a]azepine (pH and temperature not specified in the publication); 0.000171 mM for [1-(3-tert-butylphenyl)-1H-benzimidazol-5-yl](piperidin-1-yl)methanone (pH and temperature not specified in the publication); 0.00019 mM for [1-(4-methoxyphenyl)-1H-benzimidazol-5-yl](piperidin-1-yl)methanone (pH and temperature not specified in the publication); 0.00019 mM for [1-(4-methylphenyl)-1H-benzimidazol-5-yl](piperidin-1-yl)methanone (pH and temperature not specified in the publication); 0.000192 mM for 3-(2,5-dimethyl-1-phenyl-1H-pyrrol-3-yl)-5,6,7,8-tetrahydro[1,2,4]triazolo[4,3-a]pyridine (pH and temperature not specified in the publication); 0.00022 mM for [1-(4-chlorophenyl)-1H-benzimidazol-5-yl](piperidin-1-yl)methanone (pH and temperature not specified in the publication); 0.000242 mM for 3-(2,5-dimethyl-1-phenyl-1H-pyrrol-3-yl)-5,6,7,8,9,10-hexahydro[1,2,4]triazolo[4,3-a]azocine (pH and temperature not specified in the publication); 0.000271 mM for (3,5-dimethylpiperidin-1-yl)[1-(3-methylphenyl)-1H-benzimidazol-5-yl]methanone (pH and temperature not specified in the publication); 0.000271 mM for 3-[2,5-dimethyl-1-[4-(pyridin-3-yl)phenyl]-1H-pyrrol-3-yl]-6,7,8,9-tetrahydro-5H-[1,2,4]triazolo[4,3-a]azepine (pH and temperature not specified in the publication); 0.000383 mM for [1-(3-methylphenyl)-1H-benzimidazol-5-yl](pyrrolidin-1-yl)methanone (pH and temperature not specified in the publication); 0.000383 mM for 3-(2,5-dimethyl-1-phenyl-1H-pyrrol-3-yl)-6,7,8,9,10,11-hexahydro-5H-[1,2,4]triazolo[4,3-a]azonine (pH and temperature not specified in the publication); 0.000383 mM for 3-[2,5-dimethyl-1-[4-(pyridin-4-yl)phenyl]-1H-pyrrol-3-yl]-6,7,8,9-tetrahydro-5H-[1,2,4]triazolo[4,3-a]azepine (pH and temperature not specified in the publication); 0.000383 mM for N,N-diethyl-1-(3-methylphenyl)-1H-benzimidazole-5-carboxamide (pH and temperature not specified in the publication); 0.000429 mM for [1-(3-methylphenyl)-1H-benzimidazol-5-yl](3-phenylpiperidin-1-yl)methanone (pH and temperature not specified in the publication); 0.00086 mM for (piperidin-1-yl)[1-[4-(trifluoromethyl)phenyl]-1H-benzimidazol-5-yl]methanone (pH and temperature not specified in the publication); 0.000961 mM for N-cyclopentyl-1-(3-methylphenyl)-1H-benzimidazole-5-carboxamide (pH and temperature not specified in the publication); 0.001078 mM for 3-[2,5-dimethyl-1-[4-(pyridin-2-yl)phenyl]-1H-pyrrol-3-yl]-6,7,8,9-tetrahydro-5H-[1,2,4]triazolo[4,3-a]azepine (pH and temperature not specified in the publication); 0.001358 mM for N-butyl-1-(3-methylphenyl)-1H-benzimidazole-5-carboxamide (pH and temperature not specified in the publication); 0.001524 mM for [1-(3-methylphenyl)-1H-benzimidazol-5-yl][4-(trifluoromethyl)piperidin-1-yl]methanone (pH and temperature not specified in the publication); 0.00271 mM for [1-(3-methylphenyl)-1H-benzimidazol-5-yl](4-methylpiperazin-1-yl)methanone (pH and temperature not specified in the publication); 0.00304 mM for [1-(3-methylphenyl)-1H-benzimidazol-5-yl](morpholin-4-yl)methanone (pH and temperature not specified in the publication); 0.00304 mM for 3-(2,5-dimethyl-1-phenyl-1H-pyrrol-3-yl)-6,7-dihydro-5H-pyrrolo[2,1-c][1,2,4]triazole (pH and temperature not specified in the publication)
Source tissue: A-549 cell; LNCaP cell
Names used: 15-PGDH; HPGD; NAD+-dependent 15-hydroxyprostaglandin dehydrogenase

Choi, D.; Piao, Y.L.; Wu, Y.; Cho, H. Control of the intracellular levels of prostaglandin E2 through inhibition of the 15-hydroxyprostaglandin dehydrogenase for wound healing (2013), Bioorg. Med. Chem., 21, 4477-4484.
Organisms: Homo sapiens
Protein: HPGD (P15428)
Natural substrates and products: prostaglandin E2 + NAD+ -> 15-oxoprostaglandin E2 + NADH + H+
Cofactors: NAD+
Inhibitors (-): 4-((2,5-dioxopyrrolidin-3-ylidene)methyl)phenylthiophene-2-carboxylate; 5-(2-chloro-3-(2-(pyridin-2-yl)ethoxy)benzylidene)-1,3-thiazolidine-2,4-dione; 5-(2-chloro-4-(2-(cyclohexyloxy)ethoxy)benzylidene)-1,3-thiazolidine-2,4-dione; 5-(2-chloro-4-(2-(propan-2-yloxy)ethoxy)benzylidene)-1,3-thiazolidine-2,4-dione; 5-(2-chloro-4-(2-cyclohexylethoxy)benzylidene)-thiazolidine-2,4-dione; 5-(2-chloro-4-(2-cyclopentylethoxy)benzylidene)-1,3-thiazolidine-2,4-dione; 5-(2-chloro-4-(4-nitrobenzyloxy)benzylidene)thiazolidine-2,4-dione; 5-(2-chloro-4-phenbutoxybenzylidene)thiazolidine-2,4-dione; 5-(2-chloro-4-phenethoxybenzylidene)thiazolidine-2,4-dione; 5-(2-chloro-4-phenpropoxybenzylidene)thiazolidine-2,4-dione; 5-(3-chloro-4-((4-(prop-1-en-2-yl)cyclohexyl)methoxy)benzylidene)-1,3-thiazolidine-2,4-dione; 5-(3-chloro-4-((5-oxo-5,6,7,8-tetrahydronaphthalen-1-yl)oxy)benzylidene)-1,3-thiazolidine-2,4-dione; 5-(3-chloro-4-(2-(4-methyl-1,3-thiazolidin-5-yl)ethoxy)benzylidene)-1,3-thiazolidine-2,4-dione; 5-(3-chloro-4-(2-(5-ethylpyridin-2-yl)ethoxy)benzylidene)-1,3-thiazolidine-2,4-dione; 5-(3-chloro-4-(2-(5-nitrofuran-2-yl)ethoxy)benzylidene)-1,3-thiazolidine-2,4-dione; 5-(3-chloro-4-(2-(cyclohexyloxy)ethoxy)benzylidene)-1,3-thiazolidine-2,4-dione; 5-(3-chloro-4-(2-(propan-2-yloxy)ethoxy)benzylidene)-1,3-thiazolidine-2,4-dione; 5-(3-chloro-4-(2-(pyridin-2-yl)ethoxy)benzylidene)-1,3-thiazolidine-2,4-dione; 5-(3-chloro-4-(2-(thiophen-2-yl)ethoxy)benzylidene)thiazolidine-2,4-dione; 5-(3-chloro-4-(2-cyclopentylethoxy)benzylidene)-1,3-thiazolidine-2,4-dione; 5-(3-chloro-4-(2-cyclopropylpropyl)benzylidene)-1,3-thiazolidine-2,4-dione; 5-(3-chloro-4-(2-thiomorpholine 1,1-dioxideethoxy)benzylidene)thiazolidine-2,4-dione; 5-(3-chloro-4-(3-(2-nitroethenyl)phenoxy)benzylidene)-1,3-thiazolidine-2,4-dione; 5-(3-chloro-4-(3-nitrophenoxy)benzylidene)-1,3-thiazolidine-2,4-dione; 5-(3-chloro-4-(3-phenylpropoxy)benzylidene)thiazolidine-2,4-dione; 5-(3-chloro-4-(4-nitrobenzyloxy)benzylidene)thiazolidine-2,4-dione; 5-(3-chloro-4-(4-phenylbutoxy)benzylidene)thiazolidine-2,4-dione; 5-(3-chloro-4-(cyclobutylmethoxy)benzylidene)-1,3-thiazolidine-2,4-dione; 5-(3-chloro-4-(cyclopentylmethoxy)benzylidene)-1,3-thiazolidine-2,4-dione; 5-(3-chloro-4-phenylethoxybenzylidene)thiazolidine-2,4-dione; 5-(4-(1,3-benzodioxol-5-ylmethoxy)-3-chlorobenzylidene)-1,3-thiazolidine-2,4-dione; 5-(4-(benzyloxy)-2-chlorobenzylidene)thiazolidine-2,4-dione; 5-(4-(benzyloxy)-3-chlorobenzylidene)thiazolidine-2,4-dione; 5-(4-(bicyclo[2.2.1]hept-2-ylmethoxy)-3-chlorobenzylidene)-1,3-thiazolidine-2,4-dione; CT-8
IC50: 0.000009 mM for 5-(3-chloro-4-(cyclobutylmethoxy)benzylidene)-1,3-thiazolidine-2,4-dione (at pH 7.5, temperature not specified in the publication); 0.000011 mM for 5-(3-chloro-4-(cyclopentylmethoxy)benzylidene)-1,3-thiazolidine-2,4-dione (at pH 7.5, temperature not specified in the publication); 0.000013 mM for 5-(2-chloro-4-(2-cyclohexylethoxy)benzylidene)-thiazolidine-2,4-dione (at pH 7.5, temperature not specified in the publication); 0.00002 mM for 5-(3-chloro-4-(2-(cyclohexyloxy)ethoxy)benzylidene)-1,3-thiazolidine-2,4-dione (at pH 7.5, temperature not specified in the publication); 0.00002 mM for 5-(3-chloro-4-phenylethoxybenzylidene)thiazolidine-2,4-dione (at pH 7.5, temperature not specified in the publication); 0.000038 mM for 5-(3-chloro-4-(3-phenylpropoxy)benzylidene)thiazolidine-2,4-dione (at pH 7.5, temperature not specified in the publication); 0.000042 mM for 5-(2-chloro-4-(2-cyclopentylethoxy)benzylidene)-1,3-thiazolidine-2,4-dione (at pH 7.5, temperature not specified in the publication); 0.000048 mM for 5-(4-(benzyloxy)-3-chlorobenzylidene)thiazolidine-2,4-dione (at pH 7.5, temperature not specified in the publication); 0.000048 mM for 5-(3-chloro-4-(4-phenylbutoxy)benzylidene)thiazolidine-2,4-dione (at pH 7.5, temperature not specified in the publication); 0.000051 mM for CT-8 (at pH 7.5, temperature not specified in the publication); 0.000052 mM for 5-(2-chloro-4-phenpropoxybenzylidene)thiazolidine-2,4-dione (at pH 7.5, temperature not specified in the publication); 0.000059 mM for 5-(3-chloro-4-(3-(2-nitroethenyl)phenoxy)benzylidene)-1,3-thiazolidine-2,4-dione (at pH 7.5, temperature not specified in the publication); 0.000071 mM for 5-(3-chloro-4-((5-oxo-5,6,7,8-tetrahydronaphthalen-1-yl)oxy)benzylidene)-1,3-thiazolidine-2,4-dione (at pH 7.5, temperature not specified in the publication); 0.000075 mM for 5-(3-chloro-4-((4-(prop-1-en-2-yl)cyclohexyl)methoxy)benzylidene)-1,3-thiazolidine-2,4-dione (at pH 7.5, temperature not specified in the publication); 0.000081 mM for 5-(2-chloro-4-phenbutoxybenzylidene)thiazolidine-2,4-dione (at pH 7.5, temperature not specified in the publication); 0.000084 mM for 5-(3-chloro-4-(2-(thiophen-2-yl)ethoxy)benzylidene)thiazolidine-2,4-dione (at pH 7.5, temperature not specified in the publication); 0.000099 mM for 5-(3-chloro-4-(2-cyclopentylethoxy)benzylidene)-1,3-thiazolidine-2,4-dione (at pH 7.5, temperature not specified in the publication); 0.0001 mM for 5-(3-chloro-4-(3-nitrophenoxy)benzylidene)-1,3-thiazolidine-2,4-dione (at pH 7.5, temperature not specified in the publication); 0.000123 mM for 5-(3-chloro-4-(2-(5-nitrofuran-2-yl)ethoxy)benzylidene)-1,3-thiazolidine-2,4-dione (at pH 7.5, temperature not specified in the publication); 0.000132 mM for 5-(3-chloro-4-(2-cyclopropylpropyl)benzylidene)-1,3-thiazolidine-2,4-dione (at pH 7.5, temperature not specified in the publication); 0.000165 mM for 5-(4-(bicyclo[2.2.1]hept-2-ylmethoxy)-3-chlorobenzylidene)-1,3-thiazolidine-2,4-dione (at pH 7.5, temperature not specified in the publication); 0.000178 mM for 5-(2-chloro-4-phenethoxybenzylidene)thiazolidine-2,4-dione (at pH 7.5, temperature not specified in the publication); 0.000193 mM for 5-(4-(1,3-benzodioxol-5-ylmethoxy)-3-chlorobenzylidene)-1,3-thiazolidine-2,4-dione (at pH 7.5, temperature not specified in the publication); 0.000211 mM for 5-(2-chloro-4-(2-(cyclohexyloxy)ethoxy)benzylidene)-1,3-thiazolidine-2,4-dione (at pH 7.5, temperature not specified in the publication); 0.000223 mM for 5-(3-chloro-4-(2-thiomorpholine 1,1-dioxideethoxy)benzylidene)thiazolidine-2,4-dione (at pH 7.5, temperature not specified in the publication); 0.000264 mM for 4-((2,5-dioxopyrrolidin-3-ylidene)methyl)phenylthiophene-2-carboxylate (at pH 7.5, temperature not specified in the publication); 0.000487 mM for 5-(4-(benzyloxy)-2-chlorobenzylidene)thiazolidine-2,4-dione (at pH 7.5, temperature not specified in the publication); 0.00093 mM for 5-(3-chloro-4-(4-nitrobenzyloxy)benzylidene)thiazolidine-2,4-dione (at pH 7.5, temperature not specified in the publication)
IC50: 0.00105 mM for 5-(2-chloro-4-(2-(propan-2-yloxy)ethoxy)benzylidene)-1,3-thiazolidine-2,4-dione (at pH 7.5, temperature not specified in the publication); 0.002077 mM for 5-(3-chloro-4-(2-(5-ethylpyridin-2-yl)ethoxy)benzylidene)-1,3-thiazolidine-2,4-dione (at pH 7.5, temperature not specified in the publication); 0.002738 mM for 5-(3-chloro-4-(2-(propan-2-yloxy)ethoxy)benzylidene)-1,3-thiazolidine-2,4-dione (at pH 7.5, temperature not specified in the publication); 0.00444 mM for 5-(3-chloro-4-(2-(pyridin-2-yl)ethoxy)benzylidene)-1,3-thiazolidine-2,4-dione (at pH 7.5, temperature not specified in the publication); 0.00454 mM for 5-(2-chloro-4-(4-nitrobenzyloxy)benzylidene)thiazolidine-2,4-dione (at pH 7.5, temperature not specified in the publication); 0.005165 mM for 5-(3-chloro-4-(2-(4-methyl-1,3-thiazolidin-5-yl)ethoxy)benzylidene)-1,3-thiazolidine-2,4-dione (at pH 7.5, temperature not specified in the publication); 0.008915 mM for 5-(2-chloro-3-(2-(pyridin-2-yl)ethoxy)benzylidene)-1,3-thiazolidine-2,4-dione (at pH 7.5, temperature not specified in the publication)
Source tissue: A-549 cell; HaCaT cell
Cloning: expressed in Escherichia coli BL-21 LysS cells
Purification: glutathione Sepharose column chromatography
Names used: 15-PGDH

Castro-Sanchez, L.; Agra, N.; Llorente Izquierdo, C.; Motino, O.; Casado, M.; Bosca, L.; Martin-Sanz, P. Regulation of 15-hydroxyprostaglandin dehydrogenase expression in hepatocellular carcinoma (2013), Int. J. Biochem. Cell Biol., 45, 2501-2511.
Organisms: Homo sapiens
Protein: HPGD (P15428)
Substrates and products: prostaglandin E2 + NAD+ -> 15-oxoprostaglandin E2 + NADH + H+
Cofactors: NAD+
Expression: down-regulated (the enzyme is downregulated in human hepatoma cells with a high cyclooxygenase-2 expression)
Source tissue: Chang liver cell; HEP-3B cell; Hep-G2 cell; hepatocellular carcinoma cell; HuH-6 cell; Huh-7 cell; WRL-68 cell
Subunits: x * 25000, SDS-PAGE
Molecular weight: 25000 Da (x * 25000, SDS-PAGE)
Names used: 15-PGDH; NAD+-dependent 15-hydroxyprostaglandin dehydrogenase; nicotinamide adenine dinucleotide-dependent 15-hydroxyprostaglandin dehydrogenase

Lu, D.; Han, C.; Wu, T. 15-hydroxyprostaglandin dehydrogenase-derived 15-keto-prostaglandin E2 inhibits cholangiocarcinoma cell growth through interaction with peroxisome proliferator-activated receptor-gamma, SMAD2/3, and TAP63 proteins (2013), J. Biol. Chem., 288, 19484-19502.
Organisms: Homo sapiens
Protein: HPGD (P15428)
Natural substrates and products: prostaglandin E2 + NAD+ -> 15-oxoprostaglandin E2 + NADH + H+
Cofactors: NAD+
Function: physiological function (the enzyme inhibits cholangiocarcinoma cell proliferation and migration)
Source tissue: CCLP1 cell; cholangiocarcinoma cell
Names used: 15-PGDH; NAD+-dependent 15-hydroxyprostaglandin dehydrogenase

Kim, H.J.; Lee, S.; Lee, H.Y.; Won, H.; Chang, S.H.; Nah, S.S. 15-hydroxyprostaglandin dehydrogenase is upregulated by hydroxychloroquine in rheumatoid arthritis fibroblast-like synoviocytes (2015), Mol. Med. Rep., 12, 4141-4148.
Organisms: Homo sapiens
Protein: HPGD (P15428)
Natural substrates and products: prostaglandin E2 + NAD+ -> 15-oxoprostaglandin E2 + NADH + H+
Cofactors: NAD+
Expression: up-regulated (15-hydroxyprostaglandin dehydrogenase is upregulated by hydroxychloroquine in rheumatoid arthritis fibroblast-like synoviocytes)
Source tissue: synoviocyte
Names used: HPGD